Enzyme: PASK
Species: Mus musculus
Database: iPTMnet
Note: the organism is that of the substrates

Substrates (phosphorylation sites) (1):
- Pdx1 (pancreatic and duodenal homeobox 1): T152 (UniProt); PMID 17052199
